MNXR145096: Glycine---tRNA ligase, mitochondria

Reaction: diphosphate + AMP + Glycyl-tRNA(Gly) = glycine + ATP + a tRNAGly
Not balanced or not checked.
EC numbers: 6.1.1.14 (glycine--tRNA ligase)

The same reaction in each source database:
- BiGG GLYTLm (Glycine---tRNA ligase, mitochondria): AMP C10H12N5O7P + Diphosphate + Glycyl-tRNA(Gly) = ATP C10H12N5O13P3 + Glycine + TRNA(Gly)
- BiGG GLYTRS (Glycyl-tRNA synthetase): AMP C10H12N5O7P + Glycyl-tRNA(Gly) + Diphosphate = ATP C10H12N5O13P3 + Glycine + TRNA(Gly)
- BiGG GLYTRS_1 (Glycyl tRNA synthetase): AMP C10H12N5O7P + Glycyl-tRNA(Gly) + H+ + Diphosphate = ATP C10H12N5O13P3 + Glycine + TRNA(Gly)
